Air Pollutants (part 28 of 72)
Homo sapiens, Comparative Toxicogenomics Database, MeSH D000393

- [Smoke results in increased abundance of Air Pollutants] which results in decreased expression of IER5L mRNA (PMID 38245732)
- [Air Pollutants results in increased abundance of Particulate Matter] which results in decreased expression of IFFO1 mRNA (PMID 37586242)
- [Air Pollutants results in increased abundance of Particulate Matter analog] which results in decreased expression of IFI27 mRNA (PMID 38156290)
- [Air Pollutants results in increased abundance of Particulate Matter] which results in decreased expression of IFI27 mRNA (PMID 38156290)
- [Smoke results in increased abundance of Air Pollutants] which results in decreased expression of IFI27 mRNA (PMID 38245732)
- [Air Pollutants results in increased abundance of Particulate Matter] which results in decreased expression of IFI27L2 mRNA (PMID 38156290)
- [Air Pollutants results in increased abundance of Particulate Matter] which results in decreased expression of IFI44 mRNA (PMID 38156290)
- [[Coal results in increased abundance of Smoke] which results in increased abundance of Air Pollutants] which results in decreased expression of IFI44 mRNA (PMID 26468118)
- [Smoke results in increased abundance of Air Pollutants] which results in decreased expression of IFI44 mRNA (PMID 38245732)
- [Air Pollutants results in increased abundance of Particulate Matter analog] which results in decreased expression of IFI44L mRNA (PMID 38156290)
- [Air Pollutants results in increased abundance of Particulate Matter] which results in decreased expression of IFI44L mRNA (PMID 38156290)
- [Smoke results in increased abundance of Air Pollutants] which results in decreased expression of IFI44L mRNA (PMID 38245732)
- [Air Pollutants results in increased abundance of Particulate Matter analog] which results in decreased expression of IFI6 mRNA (PMID 38156290)
- [Air Pollutants results in increased abundance of Particulate Matter] which results in decreased expression of IFI6 mRNA (PMID 38156290)
- [Smoke results in increased abundance of Air Pollutants] which results in decreased expression of IFI6 mRNA (PMID 38245732)
- [Air Pollutants results in increased abundance of [Acrolein co-treated with methacrylaldehyde co-treated with alpha-pinene co-treated with Ozone]] which results in decreased expression of IFIH1 mRNA (PMID 32699268)
- [Air Pollutants results in increased abundance of Particulate Matter analog] which results in decreased expression of IFIT1 mRNA (PMID 38156290)
- [Air Pollutants results in increased abundance of Particulate Matter] which results in decreased expression of IFIT1 mRNA (PMID 37586242, 38156290)
- [Air Pollutants results in increased abundance of Particulate Matter analog] which results in increased expression of IFIT2 mRNA (PMID 38156290)
- [Air Pollutants results in increased abundance of Particulate Matter] which results in decreased expression of IFIT2 mRNA (PMID 38156290)
- [Air Pollutants results in increased abundance of Particulate Matter] which results in decreased expression of IFIT3 mRNA (PMID 37586242, 38156290)
- [Smoke results in increased abundance of Air Pollutants] which results in decreased expression of IFIT3 mRNA (PMID 38245732)
- [Air Pollutants results in increased abundance of Particulate Matter] which results in decreased expression of IFIT5 mRNA (PMID 37586242)
- [Air Pollutants results in increased abundance of Particulate Matter analog] which results in decreased expression of IFITM1 mRNA (PMID 38156290)
- [Air Pollutants results in increased abundance of Particulate Matter] which results in decreased expression of IFITM1 mRNA (PMID 38156290)
- [Smoke results in increased abundance of Air Pollutants] which results in decreased expression of IFITM1 mRNA (PMID 38245732)
- [Air Pollutants results in increased abundance of [Acrolein co-treated with methacrylaldehyde co-treated with alpha-pinene co-treated with Ozone]] which results in increased oxidation of IFITM2 mRNA (PMID 32699268)
- [Air Pollutants results in increased abundance of Particulate Matter analog] which results in decreased expression of IFITM2 mRNA (PMID 38156290)
- [Air Pollutants results in increased abundance of Particulate Matter] which results in decreased expression of IFITM2 mRNA (PMID 38156290, 38200189)
- [Smoke results in increased abundance of Air Pollutants] which results in decreased expression of IFITM2 mRNA (PMID 38245732)
- [Air Pollutants results in increased abundance of Particulate Matter analog] which results in decreased expression of IFITM3 mRNA (PMID 38156290)
- [Air Pollutants results in increased abundance of Particulate Matter] which results in decreased expression of IFITM3 mRNA (PMID 38156290, 38200189)
- [Smoke results in increased abundance of Air Pollutants] which results in decreased expression of IFITM3 mRNA (PMID 38245732)
- [Air Pollutants results in increased abundance of Particulate Matter] which results in decreased expression of IFNA17 mRNA (PMID 37586242)
- Air Pollutants inhibits the reaction [IFNG results in increased phosphorylation of STAT1 protein] (PMID 19269302)
- [Air Pollutants results in increased abundance of Carbon Monoxide] which affects the methylation of IFNG gene (PMID 33603036)
- [Air Pollutants results in increased abundance of Carbon Monoxide] which results in increased methylation of IFNG gene (PMID 35287715)
- [Air Pollutants results in increased abundance of Ozone] which affects the methylation of IFNG gene (PMID 33603036)
- [Air Pollutants results in increased abundance of Ozone] which results in increased expression of IFNG mRNA (PMID 28046113)
- [Air Pollutants results in increased abundance of Ozone] which results in increased methylation of IFNG promoter (PMID 24385016)
- [[Air Pollutants results in increased abundance of Particulate Matter] co-treated with [TNF protein co-treated with IFNG protein]] results in increased secretion of IL6 protein (PMID 32487172)
- [Air Pollutants results in increased abundance of Particulate Matter] which affects the methylation of IFNG gene (PMID 33603036)
- [Air Pollutants results in increased abundance of Polycyclic Aromatic Hydrocarbons] which results in increased methylation of IFNG gene (PMID 35287715)
- [Air Pollutants results in increased abundance of Vanadium] which results in decreased methylation of IFNG promoter (PMID 28424066)
- IFNG protein inhibits the reaction [Air Pollutants results in decreased expression of IRF1 protein] (PMID 19269302)
- IFNG protein inhibits the reaction [Air Pollutants results in decreased expression of STAT1 protein] (PMID 19269302)
- [Air Pollutants results in increased abundance of [Acrolein co-treated with methacrylaldehyde co-treated with alpha-pinene co-treated with Ozone]] which results in increased oxidation of IFNGR1 mRNA (PMID 32699268)
- [Air Pollutants results in increased abundance of [Acrolein co-treated with methacrylaldehyde co-treated with alpha-pinene co-treated with Ozone]] which results in increased oxidation of IFNGR2 mRNA (PMID 32699268)
- [Air Pollutants results in increased abundance of Ozone] which affects the expression of IFNGR2 mRNA (PMID 35430440)
- [Air Pollutants results in increased abundance of Particulate Matter] which results in decreased expression of IFNGR2 mRNA (PMID 37586242)
- [Air Pollutants results in increased abundance of [Acrolein co-treated with methacrylaldehyde co-treated with alpha-pinene co-treated with Ozone]] which results in decreased expression of IFRD1 mRNA (PMID 32699268)
- [Air Pollutants results in increased abundance of Ozone] which affects the expression of IFRD1 mRNA (PMID 35430440)
- [Air Pollutants results in increased abundance of Particulate Matter analog] which results in increased expression of IFRD1 mRNA (PMID 38156290)
- [Air Pollutants results in increased abundance of Particulate Matter] which results in decreased expression of IFRD1 mRNA (PMID 37586242)
- [Air Pollutants results in increased abundance of Particulate Matter] which results in increased expression of IFRD1 mRNA (PMID 38156290)
- [Air Pollutants results in increased abundance of [Acrolein co-treated with methacrylaldehyde co-treated with alpha-pinene co-treated with Ozone]] which results in increased oxidation of IFRD2 mRNA (PMID 32699268)
- [Air Pollutants results in increased abundance of Particulate Matter] which results in decreased expression of IFRD2 mRNA (PMID 37586242)
- [Air Pollutants results in increased abundance of [Acrolein co-treated with methacrylaldehyde co-treated with alpha-pinene co-treated with Ozone]] which results in increased oxidation of IFT122 mRNA (PMID 32699268)
- [Air Pollutants results in increased abundance of Particulate Matter] which results in decreased expression of IFT122 mRNA (PMID 38156290)
- [Smoke results in increased abundance of Air Pollutants] which results in increased expression of IFT122 mRNA (PMID 38245732)
- [Air Pollutants results in increased abundance of Particulate Matter] which results in decreased expression of IFT20 mRNA (PMID 37586242)
- [Smoke results in increased abundance of Air Pollutants] which results in increased expression of IFT22 mRNA (PMID 38245732)
- [Smoke results in increased abundance of Air Pollutants] which results in increased expression of IFT27 mRNA (PMID 38245732)
- [Smoke results in increased abundance of Air Pollutants] which results in increased expression of IFT43 mRNA (PMID 38245732)
- [Air Pollutants results in increased abundance of Ozone] which affects the expression of IFT46 mRNA (PMID 35430440)
- [Smoke results in increased abundance of Air Pollutants] which results in increased expression of IFT46 mRNA (PMID 38245732)
- [Air Pollutants results in increased abundance of Particulate Matter] which results in decreased expression of IFT52 mRNA (PMID 37586242)
- [Smoke results in increased abundance of Air Pollutants] which results in increased expression of IFT56 mRNA (PMID 38245732)
- [Smoke results in increased abundance of Air Pollutants] which results in increased expression of IFT57 mRNA (PMID 38245732)
- [Air Pollutants results in increased abundance of [Acrolein co-treated with methacrylaldehyde co-treated with alpha-pinene co-treated with Ozone]] which results in increased expression of IFT80 mRNA (PMID 32699268)
- [Air Pollutants results in increased abundance of Particulate Matter] which results in decreased expression of IFT80 mRNA (PMID 37586242)
- [[Coal results in increased abundance of Smoke] which results in increased abundance of Air Pollutants] which results in decreased expression of IFT80 mRNA (PMID 26468118)
- [Smoke results in increased abundance of Air Pollutants] which results in increased expression of IFT88 mRNA (PMID 38245732)
- [Air Pollutants results in increased abundance of Particulate Matter] which results in decreased expression of IFTAP mRNA (PMID 37586242)
- [Smoke results in increased abundance of Air Pollutants] which results in increased expression of IFTAP mRNA (PMID 38245732)
- [[Coal results in increased abundance of Smoke] which results in increased abundance of Air Pollutants] which results in decreased expression of IGBP1P1 mRNA (PMID 26468118)
- [Air Pollutants results in increased abundance of Particulate Matter] which results in decreased expression of IGDCC4 mRNA (PMID 37586242)
- [Air Pollutants results in increased abundance of Particulate Matter] which affects the methylation of IGF2 gene (PMID 33287817)
- [Air Pollutants results in increased abundance of Carbon Monoxide] which affects the methylation of IGF2BP1 gene (PMID 35999615)
- [Air Pollutants results in increased abundance of Particulate Matter] which affects the methylation of IGF2BP1 gene (PMID 35999615)
- [Air Pollutants results in increased abundance of Sulfur Dioxide] which affects the methylation of IGF2BP1 gene (PMID 35999615)
- [Air Pollutants results in increased abundance of Particulate Matter] which results in increased expression of IGFALS mRNA (PMID 37586242)
- [Air Pollutants results in increased abundance of Particulate Matter] which results in decreased expression of IGFBP2 mRNA (PMID 38156290)
- [Air Pollutants results in increased abundance of Particulate Matter analog] which results in decreased expression of IGFBP3 mRNA (PMID 38156290)
- [Air Pollutants results in increased abundance of Particulate Matter] which results in decreased expression of IGFBP3 mRNA (PMID 36685853, 37586242, 38156290)
- [Air Pollutants results in increased abundance of Particulate Matter] which results in decreased expression of IGFBP4 mRNA (PMID 38156290)
- [Smoke results in increased abundance of Air Pollutants] which results in increased expression of IGFBP5 mRNA (PMID 38245732)
- [Air Pollutants results in increased abundance of Particulate Matter analog] which results in decreased expression of IGFBP6 mRNA (PMID 38156290)
- [Air Pollutants results in increased abundance of Particulate Matter] which results in decreased expression of IGFBP6 mRNA (PMID 37586242, 38156290)
- [Smoke results in increased abundance of Air Pollutants] which results in decreased expression of IGFBP7 mRNA (PMID 38245732)
- [Smoke results in increased abundance of Air Pollutants] which results in increased expression of IGFBPL1 mRNA (PMID 38245732)
- [Air Pollutants results in increased abundance of Particulate Matter analog] which results in decreased expression of IGFL1 mRNA (PMID 38156290)
- [Air Pollutants results in increased abundance of Particulate Matter] which results in decreased expression of IGFL1 mRNA (PMID 38156290)
- [Air Pollutants results in increased abundance of Particulate Matter analog] which results in decreased expression of IGFL2-AS1 mRNA (PMID 38156290)
- [Air Pollutants results in increased abundance of Particulate Matter] which results in decreased expression of IGFL2-AS1 mRNA (PMID 38156290)
- [Smoke results in increased abundance of Air Pollutants] which results in decreased expression of IGFL2-AS1 mRNA (PMID 38245732)
- [Smoke results in increased abundance of Air Pollutants] which results in increased expression of IGHMBP2 mRNA (PMID 38245732)
- [Air Pollutants results in increased abundance of Particulate Matter] which results in increased expression of IGK mRNA (PMID 37586242)
- [Air Pollutants results in increased abundance of Particulate Matter] which results in decreased expression of IGKC mRNA (PMID 38200189)
- [Air Pollutants results in increased abundance of Particulate Matter] which results in decreased expression of IGLC2 mRNA (PMID 38200189)
- [Air Pollutants results in increased abundance of Particulate Matter] which results in decreased expression of IGLC3 mRNA (PMID 38200189)
- [Air Pollutants results in increased abundance of Particulate Matter] which results in increased expression of IGLL1 mRNA (PMID 37586242)
- [Air Pollutants results in increased abundance of Particulate Matter] which results in increased expression of IGLL3P mRNA (PMID 37586242)
- [Air Pollutants results in increased abundance of Particulate Matter] which results in increased expression of IGLON5 mRNA (PMID 37586242)
- [Air Pollutants results in increased abundance of Ozone] which affects the expression of IGSF6 mRNA (PMID 35430440)
- [Air Pollutants results in increased abundance of Particulate Matter] which results in increased expression of IGSF8 mRNA (PMID 37586242)
- [Air Pollutants results in increased abundance of [Acrolein co-treated with methacrylaldehyde co-treated with alpha-pinene co-treated with Ozone]] which results in decreased expression of IGSF9 mRNA (PMID 32699268)
- [Smoke results in increased abundance of Air Pollutants] which results in increased expression of IK mRNA (PMID 38245732)
- [Air Pollutants results in increased abundance of Particulate Matter] which results in decreased expression of IKBIP mRNA (PMID 37586242)
- [Air Pollutants results in increased abundance of [Acrolein co-treated with methacrylaldehyde co-treated with alpha-pinene co-treated with Ozone]] which results in decreased expression of and results in increased oxidation of IKBKB mRNA (PMID 32699268)
- [Air Pollutants results in increased abundance of [Carbon co-treated with Particulate Matter]] which results in increased expression of IKBKB mRNA (PMID 31268311)
- [Air Pollutants results in increased abundance of Carbon] which results in increased expression of IKBKB mRNA (PMID 31268311)
- [Air Pollutants results in increased abundance of Ozone] which results in increased degradation of and results in decreased expression of IKBKB protein (PMID 21621609)
- [Air Pollutants results in increased abundance of [Particulate Matter co-treated with Carbon co-treated with Sulfur Dioxide co-treated with Nitrogen Oxides]] which results in increased expression of IKBKB mRNA (PMID 31268311)
- [Air Pollutants results in increased abundance of Particulate Matter] which results in decreased expression of IKBKE mRNA (PMID 38156290)
- [Smoke results in increased abundance of Air Pollutants] which results in decreased expression of IKBKE mRNA (PMID 38245732)
- [Air Pollutants results in increased abundance of [Acrolein co-treated with methacrylaldehyde co-treated with alpha-pinene co-treated with Ozone]] which results in increased oxidation of IKBKG mRNA (PMID 32699268)
- [Air Pollutants results in increased abundance of Ozone] which affects the expression of IKBKG mRNA (PMID 35430440)
- [Air Pollutants results in increased abundance of Particulate Matter analog] which results in decreased expression of IKZF2 mRNA (PMID 38156290)
- [Air Pollutants results in increased abundance of Particulate Matter] which results in decreased expression of IKZF2 mRNA (PMID 38156290)
- [Air Pollutants results in increased abundance of Particulate Matter] which results in increased expression of IKZF2 mRNA (PMID 37586242)
- [Smoke results in increased abundance of Air Pollutants] which results in decreased expression of IKZF2 mRNA (PMID 38245732)
- [Air Pollutants results in increased abundance of Particulate Matter] which results in increased expression of IKZF3 mRNA (PMID 37586242)
- [Air Pollutants results in increased abundance of Ozone] which affects the expression of IKZF5 mRNA (PMID 35430440)
- [Air Pollutants results in increased abundance of Carbon Monoxide] which affects the methylation of IL10 gene (PMID 33603036)
- [Air Pollutants results in increased abundance of Carbon Monoxide] which results in increased methylation of IL10 gene (PMID 35287715)
- [Air Pollutants results in increased abundance of Nitrogen Dioxide] which results in increased methylation of IL10 gene (PMID 35287715)
- [Air Pollutants results in increased abundance of Ozone] which affects the methylation of IL10 gene (PMID 33603036)
- [Air Pollutants results in increased abundance of Particulate Matter] which affects the methylation of IL10 gene (PMID 33603036)
- [Air Pollutants results in increased abundance of Particulate Matter] which results in increased methylation of IL10 gene (PMID 35287715)
- [Air Pollutants results in increased abundance of Polycyclic Aromatic Hydrocarbons] which results in increased methylation of IL10 gene (PMID 35287715)
- [Air Pollutants results in increased abundance of Particulate Matter analog] which results in increased expression of IL11 mRNA (PMID 38156290)
- [Air Pollutants results in increased abundance of Particulate Matter] which results in increased expression of IL11 mRNA (PMID 38156290)
- [Air Pollutants results in increased abundance of Particulate Matter] which results in decreased expression of IL11RA mRNA (PMID 38156290)
- [Air Pollutants results in increased abundance of Ozone] which affects the expression of IL13RA1 mRNA (PMID 35430440)
- [Air Pollutants results in increased abundance of Particulate Matter analog] which results in increased expression of IL13RA2 mRNA (PMID 38156290)
- [Air Pollutants results in increased abundance of Particulate Matter] which results in decreased expression of IL13RA2 mRNA (PMID 37586242)
- [Air Pollutants results in increased abundance of Particulate Matter] which results in increased expression of IL13RA2 mRNA (PMID 38156290)
- [Air Pollutants results in increased abundance of Particulate Matter] which results in decreased expression of IL15 mRNA (PMID 37586242)
- [Air Pollutants results in increased abundance of Particulate Matter] which results in increased expression of IL15 mRNA (PMID 38156290)
- [Air Pollutants results in increased abundance of Particulate Matter analog] which results in increased expression of IL15RA mRNA (PMID 38156290)
- [Air Pollutants results in increased abundance of Particulate Matter] which results in increased expression of IL15RA mRNA (PMID 38156290)
- [Air Pollutants results in increased abundance of Particulate Matter] which results in increased expression of IL16 mRNA (PMID 37586242)
- [Air Pollutants results in increased abundance of Ozone] which results in increased expression of IL17A mRNA (PMID 28046113)
- [Air Pollutants results in increased abundance of Ozone] which affects the expression of IL17RA mRNA (PMID 35430440)
- [Air Pollutants results in increased abundance of [Acrolein co-treated with methacrylaldehyde co-treated with alpha-pinene co-treated with Ozone]] which results in decreased expression of IL17RC mRNA (PMID 32699268)
- [Air Pollutants results in increased abundance of Ozone] which results in increased expression of IL18 mRNA (PMID 22196529)
- [Air Pollutants results in increased abundance of Particulate Matter] which results in decreased expression of IL18 mRNA (PMID 38156290, 38698414, 38950846)
- [Air Pollutants results in increased abundance of Particulate Matter] which results in increased expression of IL18R1 mRNA (PMID 38156290)
- [Air Pollutants results in increased abundance of Ozone] inhibits the reaction [IL1A protein results in increased expression of IL6 mRNA] (PMID 28046113)
- [Air Pollutants results in increased abundance of Ozone] promotes the reaction [IL1A protein results in increased expression of IL6 mRNA] (PMID 28046113)
- [Air Pollutants results in increased abundance of Ozone] promotes the reaction [IL1A protein results in increased expression of SOD2 protein] (PMID 28046113)
- [Air Pollutants results in increased abundance of Ozone] promotes the reaction [IL1A protein results in increased expression of TNF mRNA] (PMID 28046113)
- [[Air Pollutants results in increased abundance of Ozone] which co-treated with IL1A protein] results in decreased phosphorylation of MTOR mRNA (PMID 28046113)
- [Air Pollutants results in increased abundance of Particulate Matter analog] which results in increased expression of IL1A mRNA (PMID 38156290)
- [Air Pollutants results in increased abundance of Particulate Matter] which results in increased expression of IL1A mRNA (PMID 38156290)
- [Air Pollutants results in increased abundance of Vehicle Emissions] which results in increased expression of IL1A mRNA (PMID 35150043)
- [Ascorbic Acid co-treated with neohesperidin co-treated with pycnogenols co-treated with Tocopherols co-treated with Hyaluronic Acid] inhibits the reaction [[Air Pollutants results in increased abundance of Vehicle Emissions] which results in increased expression of IL1A mRNA] (PMID 35150043)
- [Smoke results in increased abundance of Air Pollutants] which results in decreased expression of IL1A mRNA (PMID 38245732)
- Air Pollutants promotes the reaction [Particulate Matter results in increased expression of IL1B mRNA] (PMID 26179980)
- [Air Pollutants results in increased abundance of Ozone] which results in increased expression of IL1B protein (PMID 22196529, 24641287)
- [Air Pollutants results in increased abundance of Particulate Matter analog] which results in increased expression of IL1B mRNA (PMID 38156290)
- [Air Pollutants results in increased abundance of Particulate Matter] which results in decreased expression of IL1B mRNA (PMID 26298100)
- [Air Pollutants results in increased abundance of Particulate Matter] which results in increased expression of IL1B mRNA (PMID 38156290, 38698414, 38729454)
- [Air Pollutants results in increased abundance of Particulate Matter] which results in increased expression of IL1B protein (PMID 35795853)
- [Air Pollutants results in increased abundance of Particulate Matter] which results in increased secretion of IL1B protein (PMID 38698414, 38729454, 39156153)
- [Air Pollutants results in increased abundance of Vehicle Emissions] which results in increased expression of IL1B mRNA (PMID 26039251)
- Atorvastatin inhibits the reaction [Air Pollutants results in increased expression of IL1B mRNA] (PMID 19482827)
- Atorvastatin inhibits the reaction [Air Pollutants results in increased expression of IL1B protein] (PMID 19482827)
- [[Coal results in increased abundance of Smoke] which results in increased abundance of Air Pollutants] which results in increased expression of IL1B mRNA (PMID 26468118)
- Curcumin inhibits the reaction [[Air Pollutants results in increased abundance of Particulate Matter] which results in increased secretion of IL1B protein] (PMID 38698414)
- Glyburide inhibits the reaction [[Air Pollutants results in increased abundance of Particulate Matter] which results in increased secretion of IL1B protein] (PMID 38698414)
- IL1B gene SNP results in increased susceptibility to [[Air Pollutants results in increased abundance of Vehicle Emissions] which results in increased abundance of Nitrogen Dioxide] (PMID 27640071)
- [MIR149 mRNA affects the susceptibility to [Air Pollutants results in increased abundance of Particulate Matter]] which results in decreased expression of IL1B mRNA (PMID 34331613)
- [MIR149 mRNA affects the susceptibility to [Air Pollutants results in increased abundance of Particulate Matter]] which results in decreased expression of IL1B protein (PMID 34331613)
- salvianolic acid B inhibits the reaction [[Air Pollutants results in increased abundance of Particulate Matter] which results in increased expression of IL1B protein] (PMID 35795853)
- [Smoke results in increased abundance of Air Pollutants] which results in decreased expression of IL1B mRNA (PMID 38245732)
- ST2825 inhibits the reaction [[Air Pollutants results in increased abundance of Particulate Matter] which results in increased expression of IL1B protein] (PMID 35795853)
- [TAB2 mRNA affects the susceptibility to [Air Pollutants results in increased abundance of Particulate Matter]] which results in increased expression of IL1B mRNA (PMID 34331613)
- [TAB2 mRNA affects the susceptibility to [Air Pollutants results in increased abundance of Particulate Matter]] which results in increased expression of IL1B protein (PMID 34331613)
- [[Vehicle Emissions results in increased abundance of Air Pollutants] which results in increased abundance of Carbon] which results in increased expression of IL1B protein (PMID 26276052)
- IL1F10 gene SNP results in increased susceptibility to [Air Pollutants results in increased abundance of Particulate Matter] (PMID 31846791)
- [Air Pollutants results in increased abundance of Ozone] which affects the expression of IL1R1 mRNA (PMID 35430440)
- [Smoke results in increased abundance of Air Pollutants] which results in decreased expression of IL1R1 mRNA (PMID 38245732)
- [Air Pollutants results in increased abundance of Ozone] which affects the expression of IL1R2 mRNA (PMID 35430440)
- [Air Pollutants results in increased abundance of Ozone] which results in increased expression of IL1R2 mRNA (PMID 26035830)
- [Air Pollutants results in increased abundance of Ozone] which affects the expression of IL1RL1 mRNA (PMID 35430440)
- [Air Pollutants results in increased abundance of Particulate Matter analog] which results in increased expression of IL1RL1 mRNA (PMID 38156290)
- [Air Pollutants results in increased abundance of Particulate Matter] which results in increased expression of IL1RL1 mRNA (PMID 38156290)
- [Air Pollutants results in increased abundance of Particulate Matter analog] which results in increased expression of IL1RN mRNA (PMID 38156290)
- [Air Pollutants results in increased abundance of Particulate Matter] which results in increased expression of IL1RN mRNA (PMID 38156290)
- IL1RN gene SNP results in increased susceptibility to [Air Pollutants results in increased abundance of Particulate Matter] (PMID 31846791)
- [Air Pollutants results in increased abundance of [Acrolein co-treated with methacrylaldehyde co-treated with alpha-pinene co-treated with Ozone]] which results in increased oxidation of IL20RB mRNA (PMID 32699268)
- [Air Pollutants results in increased abundance of Particulate Matter analog] which results in decreased expression of IL20RB mRNA (PMID 38156290)
- [Air Pollutants results in increased abundance of Particulate Matter] which results in decreased expression of IL20RB mRNA (PMID 38156290)
- [Air Pollutants results in increased abundance of Particulate Matter analog] which results in increased expression of IL24 mRNA (PMID 38156290)
- [Air Pollutants results in increased abundance of Particulate Matter] which results in increased expression of IL24 mRNA (PMID 38156290)
- [Air Pollutants results in increased abundance of Particulate Matter analog] which results in increased expression of IL27RA mRNA (PMID 38156290)
- [Air Pollutants results in increased abundance of Particulate Matter] which results in increased expression of IL2RG mRNA (PMID 37586242)
- [Air Pollutants results in increased abundance of Nitrogen Dioxide] which affects the methylation of IL32 gene (PMID 29935799)
- [Air Pollutants results in increased abundance of Particulate Matter] which results in increased expression of IL32 mRNA (PMID 37586242)
- 2-methyl-2H-pyrazole-3-carboxylic acid (2-methyl-4-o-tolylazophenyl)amide inhibits the reaction [[[Air Pollutants results in increased abundance of Particulate Matter] which results in increased abundance of Polycyclic Aromatic Hydrocarbons] which results in increased expression of IL33 mRNA] (PMID 35527008)
